Relations of Homo sapiens N-ribosylnicotinamide in HumanCyc, through Pathway Commons
Pathway Commons derived these pairs by rule from the database's reactions. Any PMIDs belong to those reactions, and may not test the pair.

N-ribosylnicotinamide is produced from 1-(beta-D-ribofuranosyl)-1,4-dihydronicotinamide [PMID 1351198, 8985016, 9367528, 10945627, 15350128, 15492766 and 3 more]; NMN(-) [PMID 1637327, 2129526, 21933152]; quinone [PMID 1351198, 8985016, 9367528, 10945627, 15350128, 15492766 and 3 more].